Relations of Homo sapiens POLR1HASP in Comparative Toxicogenomics Database, through Pathway Commons
Gene-to-gene relations here were derived automatically, often by joining two papers through a shared chemical. They need not mean that one gene acts on the other.

POLR1HASP has its expression controlled by NOG [PMID 27188386].
POLR1HASP is affected by (+)-catechin [PMID 24763279]; 4,4'-sulfonyldiphenol [PMID 31601247]; Lactic Acid [PMID 30851411]; avobenzone [PMID 31016361]; bisphenol A [PMID 31601247]; cadmium atom [PMID 24376830]; cyclosporin A [PMID 27989131]; dorsomorphin [PMID 27188386]; doxorubicin [PMID 29803840]; hydralazine [PMID 17183730]; nickel atom [PMID 25583101]; nickel sulfate [PMID 22714537]; phenylmercury acetate [PMID 27188386]; silicon dioxide [PMID 25351596]; valproic acid [PMID 17183730].